HOMEZ: innate immunity interactions
Curated in InnateDB. Organism: Homo sapiens.

- AES interacts with HOMEZ (physical association). two hybrid, PMID 25416956